Ndufb8 (MGI:MGI:1914514)
Organism: Mus musculus
Type: Gene Ontology causal activity model

Annotated activities:
- Ndufb8 has no recorded molecular function [no data found: GO_REF:0000015]
Other statements:
- Ndufb8 (located in mitochondrial inner membrane) [high throughput direct assay: PMID 12865426]
- Ndufb8 (located in mitochondrion (part of brain)) [high throughput direct assay: PMID 14651853]
- Ndufb8 (located in mitochondrion (part of heart)) [high throughput direct assay: PMID 14651853]
- Ndufb8 (located in mitochondrion (part of liver)) [high throughput direct assay: PMID 14651853]
- Ndufb8 (located in mitochondrion (part of metanephros)) [high throughput direct assay: PMID 14651853]
- Ndufb8 (located in mitochondrion) [direct assay: PMID 19837698]
- Ndufb8 (part of respiratory chain complex I) [direct assay: PMID 24154540]